Pathway figure: Microbial Cell Factory of Baccatin III Preparation in Escherichia coli by Increasing DBAT Thermostability and in vivo Acetyl-CoA Supply
Paper: Microbial Cell Factory of Baccatin III Preparation in Escherichia coli by Increasing DBAT Thermostability and in vivo Acetyl-CoA Supply. Jia-jun Huang, et al. Front Microbiol. 2021;12:803490. PMC8790024, F1

Caption: Process for whole-cell bioconversion of baccatin III by wild-type DBAT (WT) and DBATS189V in E. coli. (1) Producing baccatin III using glucose as a carbon source. Glucose is metabolized to produce pyruvate, which in turn, produces acetyl-CoA, which provides acetyl groups for 10-DAB to produce baccatin III. (2) Producing baccatin III using glycerol as a carbon source. Glycerol is metabolized to produce DHAP, then metabolized by glycolysis to produce pyruvate, which in turn, produces acetyl-CoA, which provides acetyl groups for 10-DAB, and produces baccatin III. The dotted arrow indicates that the multi-step reaction process is omitted in this metabolic pathway diagram. The gray arrow points to the direction of the enzymatic reaction to produce baccatin III. DBAT and DBATS189V were overexpressed in E. coli by recombinant plasmids. Glc glucose, GY glycerol; GAP, glyceraldehyde-3-phosphate; DHAP, dihydroxyacetone phosphate; 10-DAB, 10-deacetylbaccatin III; TAC, tricarboxylic acid cycle; DBAT, 10-deacetylbaccatin III-10-O-transferase.
